petroselinate biosynthesis (MetaCyc pathway; reactions matched in BKMS-react)

- acyl-[acyl-carrier-protein] 4-desaturase (EC 1.14.19.11): palmitoyl-[acp] + reduced ferredoxin [iron-sulfur] cluster + dioxygen + H+ = (4Z)-hexadec-4-enoyl-[acp] + oxidized ferredoxin [iron-sulfur] cluster + H2O
   note: natural substrates, generic, protein
   ids: MetaCyc RXN-8390
- beta-ketoacyl-[acyl-carrier-protein] synthase II (EC 2.3.1.179) [Escherichia coli K-12 fabF; Bacillus subtilis subsp. subtilis str. 168 fabF]: (4Z)-hexadec-4-enoyl-[acp] + malonyl-[acp] + H+ = (6Z)-3-oxooctadec-6-enoyl-[acp] + soluble [acyl-carrier protein] + CO2
   note: This is a specific instance of a simplified version of fatty acid chain elongation. The real elongation involves 4 steps as illustrated in the fatty acid elongation pathway.; natural substrates, generic, protein
   ids: MetaCyc RXN-8391
- oleoyl-[acyl-carrier-protein] hydrolase (EC 3.1.2.14) [Homo sapiens FASN, OLAH; Mus musculus Fasn, Olah; Saccharomyces cerevisiae S288C FAS1; Escherichia coli K-12 tesA; Arabidopsis thaliana FATA, FATA2]: petroselinoyl-[acp] + H2O = petroselinate + soluble [acyl-carrier protein] + H+
   note: natural substrates, generic, protein
   ids: MetaCyc RXN-9551
-  (EC 1.3.1): petroselinoyl-[acp] + NADP+ = (2E,6Z)-octadecadienoyl-[acp] + NADPH + H+
   note: natural substrates
   ids: MetaCyc RXN-9554
- 3-oxoacyl-[acyl-carrier-protein] reductase (EC 1.1.1.100) [Homo sapiens CBR4, FASN; Mus musculus Cbr4, Fasn; Saccharomyces cerevisiae S288C OAR1, FAS2; Escherichia coli K-12 fabG; Arabidopsis thaliana At1g24360; Bacillus subtilis subsp. subtilis str. 168 fabG]: (3R,6Z)-3-hydroxyoctadec-6-enoyl-[acp] + NADP+ = (6Z)-3-oxooctadec-6-enoyl-[acp] + NADPH + H+
   note: natural substrates
   ids: MetaCyc RXN-9552
-  (EC 4.2.1): (3R,6Z)-3-hydroxyoctadec-6-enoyl-[acp] = (2E,6Z)-octadecadienoyl-[acp] + H2O
   note: natural substrates
   ids: MetaCyc RXN-9553
Gene names in square brackets are Swiss-Prot proteins with that EC number.